Curated chemical-gene interactions, Comparative Toxicogenomics Database
Organism: Cerastoderma edule

Effects on cell and tissue processes:
- the compound results in increased lipid catabolic process (PMID 22854745)

Compound: Hydrogen Peroxide (MeSH D006861)
